FMN - Bifidobacteriaceae
Bifidobacteriaceae, RegPrecise 3

Biological process: Riboflavin biosynthesis
Effector: Flavin mononucleotide
Regulator family: RF00050
Regulator type: RNA regulatory element
Genomes: Bifidobacterium longum NCC2705 (2 genes); Bifidobacterium adolescentis ATCC 15703 (2 genes); Bifidobacterium bifidum NCIMB 41171 (2 genes); Bifidobacterium dentium Bd1 (2 genes); Bifidobacterium animalis subsp. lactis AD011 (2 genes); Bifidobacterium breve DSM 20213 (2 genes); Bifidobacterium angulatum DSM 20098 (2 genes); Gardnerella vaginalis 409-05 (2 genes); Bifidobacterium gallicum DSM 20093 (2 genes)

Regulated gene orthologs, most conserved first:
- ribU (Substrate-specific component RibU of riboflavin ECF transporter): 9 of 9 genomes (BL0044, BAD_0962, BbifN4_010100002939, BDP_1337, BLA_1217, BIFBRE_00572, BIFANG_00999, HMPREF0424_0823, BIFGAL_01827)
- ecfAAT (Duplicated ATPase component of energizing module of riboflavin ECF transporter / Transmembrane component of energizing module of riboflavin ECF transporter / Transmembrane component of energizing module of riboflavin ECF transporter): 9 of 9 genomes (BL0043, BAD_0961, BbifN4_010100002934, BDP_1338, BLA_1216, BIFBRE_00571, BIFANG_00998, HMPREF0424_0824, BIFGAL_01828)
